Organism: Saccharophagus degradans (strain 2-40 / ATCC 43961 / DSM 17024)

Sub-pathway: CoA from (R)-pantothenate
Step 1 of 5: Type III pantothenate kinase, gene coaX (Sde_0916), UniProt Q21MA1, EC 2.7.1.33
  (R)-pantothenate + ATP = (R)-4'-phosphopantothenate + ADP + H(+) [RHEA:16373]
  Cofactors: NH4(+), K(+)
  Location: Cytoplasm
  Function: Catalyzes the phosphorylation of pantothenate (Pan), the first step in CoA biosynthesis.
  Evidence for the pathway: by sequence model
Step 5 of 5: Dephospho-CoA kinase, gene coaE (Sde_0860), UniProt Q21MF7, EC 2.7.1.24
  3'-dephospho-CoA + ATP = ADP + CoA + H(+) [RHEA:18245]
  Location: Cytoplasm
  Function: Catalyzes the phosphorylation of the 3'-hydroxyl group of dephosphocoenzyme A to form coenzyme A.
  Evidence for the pathway: by sequence model

Pathway: coenzyme A biosynthesis (cofactor biosynthesis) in Saccharophagus degradans (strain 2-40 / ATCC 43961 / DSM 17024).
